Sodium Salicylate
Mus musculus, Comparative Toxicogenomics Database, MeSH D012980

Sodium Salicylate results in decreased expression of protein:
- Ifng, Il1b, Il6, Tnf (PMID 21303813)
- Nos2 (PMID 10860828)

Sodium Salicylate results in increased expression of protein:
- Foxo3, Sod2 (PMID 21303813)

Sodium Salicylate results in decreased phosphorylation of protein:
- Foxo3 (PMID 21303813)

Sodium Salicylate affects the expression of protein:
- Hspa1b (PMID 16184763)

Sodium Salicylate results in decreased expression of protein modified form:
- Ikbkb (PMID 21303813)

Sodium Salicylate results in increased phosphorylation of protein:
- Nos3 (PMID 21303813)

Sodium Salicylate results in decreased activity of protein:
- Ptgs2 (PMID 12538810)

Interactions in context:
- Sodium Salicylate promotes the reaction [[EGF protein co-treated with IGF1 protein] results in increased phosphorylation of and results in increased activity of RPS6KB1 protein] (PMID 10993886)
- Sodium Salicylate results in decreased phosphorylation of and results in decreased activity of MAPK1 protein (PMID 10993886)
- Sodium Salicylate results in decreased phosphorylation of and results in decreased activity of MAPK3 protein (PMID 10993886)
- Sodium Salicylate inhibits the reaction [Lipopolysaccharides promotes the reaction [[RELA protein co-treated with NFKB1 protein] binds to TNF promoter]] (PMID 9281604)
- [Sodium Salicylate results in decreased expression of NOS2 protein] which results in decreased chemical synthesis of Nitric Oxide (PMID 10860828)
- 12-HPETE inhibits the reaction [Sodium Salicylate inhibits the reaction [PTGS2 protein results in increased metabolism of Arachidonic Acid]] (PMID 12538810)
- 12-HPETE inhibits the reaction [Sodium Salicylate results in decreased activity of PTGS2 protein] (PMID 12538810)
- Hydrogen Peroxide affects the reaction [Sodium Salicylate results in decreased activity of PTGS2 protein] (PMID 12538810)
- [PTGS2 protein results in increased abundance of prostaglandin G2] inhibits the reaction [Sodium Salicylate inhibits the reaction [PTGS2 protein results in increased metabolism of Arachidonic Acid]] (PMID 12538810)
- [PTGS2 protein results in increased abundance of prostaglandin G2] inhibits the reaction [Sodium Salicylate results in decreased activity of PTGS2 protein] (PMID 12538810)
- Sodium Salicylate inhibits the reaction [PTGS2 protein results in increased metabolism of Arachidonic Acid] (PMID 12538810)
- Sodium Salicylate inhibits the reaction [SB 203580 promotes the reaction [Tetradecanoylphorbol Acetate results in increased phosphorylation of and results in increased activity of RPS6KB1 protein]] (PMID 10993886)
- Sodium Salicylate inhibits the reaction [Tetradecanoylphorbol Acetate results in increased phosphorylation of and results in increased activity of RPS6KB1 protein] (PMID 10993886)
- Sodium Salicylate results in decreased phosphorylation of and results in decreased activity of RPS6KB1 protein (PMID 10993886)
- Sodium Salicylate inhibits the reaction [Lipopolysaccharides results in increased expression of TNF mRNA] (PMID 9281604)
- Sodium Salicylate inhibits the reaction [Lipopolysaccharides results in increased expression of TNF protein] (PMID 17568627)
- Sodium Salicylate inhibits the reaction [Lipopolysaccharides results in increased secretion of TNF protein] (PMID 9281604)

Effects on cell and tissue processes:
- Sodium Salicylate results in increased apoptotic cell clearance, in Neutrophils (PMID 16936242)
- Sodium Salicylate inhibits the reaction [arsenite results in increased apoptotic process], in Epidermis, Cell Line (PMID 11848479)
- Sodium Salicylate inhibits the reaction [IL1A protein results in decreased apoptotic process], in Neutrophils (PMID 16936242)
- Sodium Salicylate inhibits the reaction [Lipopolysaccharides results in decreased apoptotic process], in Neutrophils (PMID 16936242)
- Sodium Salicylate results in increased apoptotic process, in Neutrophils (PMID 16936242)
- Sodium Salicylate results in increased positive regulation of cell death, in Embryonic Stem Cells, Cells, Cultured (PMID 25786529)
- Sodium Salicylate results in decreased positive regulation of stem cell differentiation, in Embryonic Stem Cells, Cells, Cultured (PMID 25786529)
